Organism: Tolypocladium album
Core enzymes: TC (Pyr4), PT (PaxC), PT (DMATS)

Genes, in cluster order
- terK (BAM84045.1; 526 aa, -): cytochrome P450 monooxygenase TerK
- terC (BAM84046.1; 337 aa, -): prenyltransferase TerC
- terB (BAM84047.1; 241 aa, +): terpene cyclase TerB
- terQ (BAM84048.1; 555 aa, -): cytochrome P450 monooxygenase TerQ
- terM (BAM84049.1; 473 aa, -): FAD-dependent monooxygenase TerM
- terP (BAM84050.1; 501 aa, +): cytochrome P450 monooxygenase TerP
- terF (BAM84051.1; 433 aa, +): DMATS-type prenyltransferase TerF

References: PMID 23261604, doi:10.1016/j.chembiol.2012.10.010

The cluster makes terpendole C (FunBGCs FBGC00482).